Organism: Homo sapiens

Regulation collected from pathway and interaction resources:
- AR (Androgen receptor) regulates transcription of [this gene product] [HTRIdb; PMID 20610535]
- FOXP3 (Forkhead box protein P3) regulates transcription of [this gene product] [HTRIdb; PMID 20554955]

Intercellular roles and location: intracellular, transmembrane

Target: LINS1
Identifier: Q8NG48
Protein name: Protein Lines homolog 1